Olfr655 (MGI:MGI:3030489)
Organism: Mus musculus
Type: Gene Ontology causal activity model

Annotated activities:
- Or52ac1 acts causally upstream of or within G protein-coupled receptor signaling pathway [sequence alignment: PMID 14611657]
- Or52ac1 acts causally upstream of or within sensory perception of smell [sequence alignment: PMID 14611657]
- Or52ac1 has olfactory receptor activity [sequence alignment: PMID 14611657]
Other statements:
- Or52ac1 (located in membrane) [sequence alignment: PMID 14611657]